Possible Homo sapiens genes, matched automatically to the figure's text: BDNF, DAO, 107966124, CRTC1, RET, OAT

Caption: Network fabricated in CellDesigner. Components of the modeled network were (A) calcium influx: Ca2+ influx and NMDAR activation by glutamate and brain-derived neurotrophic factor (BDNF); activation of CREB pathway by triggering calmodulin. (B) Protein kinase B/AKT pathway: Regulates apoptosis, stimulates cell cycle regulatory molecules and promotes gamma-aminobutyric acid (GABA) synthesis via AKT pathway. (C) Glutamate formation: Formation via glutminase and activation of glutamate transport via BDNF-tropomycin-related kinase B (TrkB) mediated PLC-γ pathway. (D) GABA formation: Conversion of glutamate to GABA via β-catenin and glutamic acid decarboxylase (GAD) 67; transportation of GABA via BDNF-TrkB interaction with VGAT.NMDAR, N-methyl-D-aspartate receptor; CREB, cAMP response element-binding protein; AKT, protein kinase B; PLC, phospholipase C; VGAT, vesicular GABA transporter.
Paper: In Silico Model-driven Assessment of the Effects of Brain-derived Neurotrophic Factor Deficiency on Glutamate and Gamma-Aminobutyric Acid: Implications for Understanding Schizophrenia Pathophysiology. Rimjhim Agrawal, et al. Clin Psychopharmacol Neurosci. 2017 May;15(2):115-125. PMC5426484, F3
Pathway figure: Network fabricated in CellDesigner
